Signalling family: Signaling by Integrin
Organism: Homo sapiens
Source: CellPhoneDB v5

Ligand -> receptor pairs (+ joins subunits):
- ITGB1+ITGAV -> ADGRE5 (ligand-receptor)
- ITGB1+ITGAV -> ADGRE2 (ligand-receptor)
- ITGAV+ITGB3 -> ADGRE5 (ligand-receptor)
- ITGAV+ITGB3 -> ADGRA2 (ligand-receptor)
- ITGAV+ITGB3 -> ADGRE2 (ligand-receptor)
- ITGB5+ITGAV -> ADGRB1 (ligand-receptor)

Ligand-side genes: ITGAV (Integrin alpha-V); ITGB1 (Integrin beta-1); ITGB3 (Integrin beta-3); ITGB5 (Integrin beta-5)
Receptor genes: ADGRA2 (Adhesion G protein-coupled receptor A2); ADGRB1 (Adhesion G protein-coupled receptor B1); ADGRE2 (Adhesion G protein-coupled receptor E2); ADGRE5 (Adhesion G protein-coupled receptor E5)